Equation: 6-deoxy-6-sulfo-D-galactono-1,5-lactone + H2O = 6-deoxy-6-sulfo-D-galactonate + H(+)
Left side:
- 6-deoxy-6-sulfo-D-galactono-1,5-lactone [6-deoxy-6-sulfo-D-galactono-1,5-lactone(1−)]: CHEBI:235530; formula C6H9O8S, charge -1; SMILES O=C1O[C@H](CS(=O)(=O)[O-])[C@H](O)[C@H](O)[C@H]1O
- H2O [water]: CHEBI:15377; formula H2O, charge 0; SMILES O
Right side:
- 6-deoxy-6-sulfo-D-galactonate [6-deoxy-6-sulfo-D-galactonate(2−)]: CHEBI:235534; formula C6H10O9S, charge -2; SMILES O=C([O-])[C@H](O)[C@@H](O)[C@@H](O)[C@H](O)CS(=O)(=O)[O-]
- H(+) [hydron]: CHEBI:15378; formula H, charge 1; SMILES [H+]
Reaction SMILES (left to right): O=C1O[C@H](CS(=O)(=O)[O-])[C@H](O)[C@H](O)[C@H]1O.[H]O[H]>>O=C([O-])[C@H](O)[C@@H](O)[C@@H](O)[C@H](O)CS(=O)(=O)[O-].[H+]
Status: approved, chemically balanced.

Enzymes curated in Swiss-Prot (1 proteins, 1 organisms):
- Paracoccus wurundjeri: sfcD (P0DY85; physiological direction left-to-right; experimental; PMID:40823846)

Literature: PMID:40823846

Enzyme classification: EC 3.1.1.125, 6-deoxy-6-sulfo-D-galactonolactonase
Cross-references: MetaCyc RXN-25600; KEGG R13620
Rhea entry RHEA:86347.
